Organism: Escherichia coli (strain SE11)

Member: Crotonobetainyl-CoA reductase, gene caiA (ECSE_0040), UniProt B6HYZ0, EC 1.3.8.13
  4-(trimethylamino)butanoyl-CoA + oxidized [electron-transfer flavoprotein] + H(+) = crotonobetainyl-CoA + reduced [electron-transfer flavoprotein] [RHEA:51584]
  Cofactors: FAD
  Location: Cytoplasm
  Evidence for the pathway: by sequence model
Member: L-carnitine CoA-transferase, gene caiB (ECSE_0039), UniProt B6HYY9, EC 2.8.3.21
  crotonobetainyl-CoA + (R)-carnitine = crotonobetaine + (R)-carnitinyl-CoA [RHEA:28526]
  4-(trimethylamino)butanoyl-CoA + (R)-carnitine = (R)-carnitinyl-CoA + 4-(trimethylamino)butanoate [RHEA:28418]
  Location: Cytoplasm
  Function: Catalyzes the reversible transfer of the CoA moiety from gamma-butyrobetainyl-CoA to L-carnitine to generate L-carnitinyl-CoA and gamma-butyrobetaine. Is also able to catalyze the reversible transfer of the CoA moiety from gamma-butyrobetainyl-CoA or L-carnitinyl-CoA to crotonobetaine to generate crotonobetainyl-CoA.
  Evidence for the pathway: by sequence model
Member: Crotonobetaine/carnitine--CoA ligase, gene caiC (ECSE_0038), UniProt B6HYY8, EC 6.2.1.48
  4-(trimethylamino)butanoate + ATP + CoA = 4-(trimethylamino)butanoyl-CoA + AMP + diphosphate [RHEA:55960]
  crotonobetaine + ATP + CoA = crotonobetainyl-CoA + AMP + diphosphate [RHEA:30079]
  (R)-carnitine + ATP + CoA = (R)-carnitinyl-CoA + AMP + diphosphate [RHEA:28514]
  Function: Catalyzes the transfer of CoA to carnitine, generating the initial carnitinyl-CoA needed for the CaiB reaction cycle. Also has activity toward crotonobetaine and gamma-butyrobetaine.
  Evidence for the pathway: by sequence model
Member: L-carnitine/gamma-butyrobetaine antiporter, gene caiT (ECSE_0041), UniProt B6HYZ1
  4-(trimethylamino)butanoate(in) + (R)-carnitine(out) = 4-(trimethylamino)butanoate(out) + (R)-carnitine(in) [RHEA:29427]
  Location: Cell inner membrane; Multi-pass membrane protein
  Function: Catalyzes the exchange of L-carnitine for gamma-butyrobetaine.
  Evidence for the pathway: by sequence model
Member: Protein FixA, gene fixA (ECSE_0042), UniProt B6HYZ2
  Function: Required for anaerobic carnitine reduction. May bring reductant to CaiA.
  Evidence for the pathway: by sequence model
Member: Protein FixB, gene fixB (ECSE_0043), UniProt B6HYZ3
  Function: Required for anaerobic carnitine reduction. May bring reductant to CaiA.
  Evidence for the pathway: by sequence model

Pathway: carnitine metabolism (amine and polyamine metabolism) in Escherichia coli (strain SE11).
